EC 2.3.1.260: tetracycline polyketide synthase (BRENDA)
Reaction: + 8 malonyl-CoA = + 8 CO2 + 8 CoA
Synonyms: minimal PKS, octaketide minimal PKS, otc PKS, oxy, OxyA, oxyABC, OxyB, OxyC, oxytetracycline PKS, oxytetracycline polyketide synthase, type II minimal polyketide synthase, type II PKS
MetaCyc pathways: 6-methylpretetramide biosynthesis

Zhang, W.; Ames, B.D.; Tsai, S.C.; Tang, Y. Engineered biosynthesis of a novel amidated polyketide, using the malonamyl-specific initiation module from the oxytetracycline polyketide synthase (2006), Appl. Environ. Microbiol., 72, 2573-2580.
Organisms: Streptomyces rimosus, Streptomyces rimosus CH999
Natural substrates and products: malonamoyl-[OxyC acyl-carrier protein] + malonyl-CoA -> 18-carbamoyl-3,5,7,9,11,13,15,17-octaoxooctadecanoyl-[OxyC acyl-carrier protein] + CO2 + CoA [Streptomyces rimosus, Streptomyces rimosus CH999]
Names used: oxy [Streptomyces rimosus]; OxyA [Streptomyces rimosus]; OxyB [Streptomyces rimosus]; OxyC [Streptomyces rimosus]; oxytetracycline PKS [Streptomyces rimosus]; oxytetracycline polyketide synthase [Streptomyces rimosus]

Yu, L.; Cao, N.; Wang, L.; Xiao, C.; Guo, M.; Chu, J.; Zhuang, Y.; Zhang, S. Oxytetracycline biosynthesis improvement in Streptomyces rimosus following duplication of minimal PKS genes (2012), Enzyme Microb. Technol., 50, 318-324.
Organisms: Streptomyces rimosus, Streptomyces rimosus M4018
Function: metabolism (overexpression of the enzyme gene elicits retardation of cell growth and a significant improvement in oxytetracycline production) [Streptomyces rimosus]
Names used: minimal PKS [Streptomyces rimosus]; oxyABC [Streptomyces rimosus]; type II minimal polyketide synthase [Streptomyces rimosus]

Fu, H.; Ebert-Khosla, S.; Hopwood, D.; Khosla, C. Relaxed specificity of the oxytetracycline polyketide synthase for an acetate primer in the absence of a malonamyl primer (1994), J. Am. Chem. Soc., 116, 6443-6444.
Organisms: Streptomyces rimosus
Natural substrates and products: malonamoyl-[OxyC acyl-carrier protein] + malonyl-CoA -> 18-carbamoyl-3,5,7,9,11,13,15,17-octaoxooctadecanoyl-[OxyC acyl-carrier protein] + CO2 + CoA
Substrates and products: the enzyme is intrinsically capable of synthesizing an acetate-derived polyketide backbone that is isosteric with the predicted polyketide backbone precursor of oxytetracycline
Names used: otc PKS; oxytetracycline polyketide synthase

Zhang, W.; Tang, Y. In vitro analysis of type II polyketide synthase (2009), Methods Enzymol., 459, 367-393.
Organisms: Streptomyces coelicolor
Natural substrates and products: malonamoyl-[OxyC acyl-carrier protein] + malonyl-CoA -> 18-carbamoyl-3,5,7,9,11,13,15,17-octaoxooctadecanoyl-[OxyC acyl-carrier protein] + CO2 + CoA
Cloning: expressed in Escherichia coli BL21(DE3) cells
Purification: Ni-NTA agarose column chromatography, amylose resin affinity chromatography, and Superdex 200 gel filtration
Names used: octaketide minimal PKS; type II PKS